Metabolic reprogramming of cancer cells in the tumor microenvironment (TME)
Targeting T Cell Metabolism for Improvement of Cancer Immunotherapy. Thibault Le Bourgeois, et al. Front Oncol. 2018;8:237. PMC6085483, F2

Metabolic reprogramming of cancer cells in the tumor microenvironment (TME). Metabolic switches driven by genetic alterations, alter the cell intrinsic properties of cancer cells leading to metabolic changes in the TME. (A) Nonmalignant cells have low level steady-state biosynthetic activity and low energy demands. Under normoxia, nonmalignant (quiescent) cells rely on oxidative phosphorylation (OXPHOS) as primary ATP source. Steady-state FAO also contributes to the cellular ATP pool. Without extrinsic stimuli the PI3K–Akt pathway is inactive and downstream targets, e.g., HK, PFK2, FOXO, HIF1α, mTOR, and NRF2, are not activated. Low levels of AMPK activity keep HIF1α and mTOR in check. p53 participates in the repression of glycolysis by expression of TIGAR, PTEN, and SCO2. Myc and PGC1α are not active in quiescent cells. (B) Cancer cells acquire mutations that promote glycolysis by multiple mechanisms. Oncogenic PI3K–Akt signaling and suppressed AMPK signaling induce activation of glycolytic enzymes such as HK and PFK2 and transcription factors such as FOXO. Hypoxia-induced HIF1α also promotes the expression of glucose transporters glucose transporter 1 (Glut1) and Glut4 and glycolytic enzymes. mTOR signaling is enhanced causing an increase in biosynthetic precursors. Activated PI3K–Akt signaling leads to upregulation of NRF2 and expression of glycolytic genes, NADPH, and anti-oxidants thereby protecting cancer cells from oxidative damage. PGC1α contributes to the intracellular anti-oxidant defense mechanisms. Mutation or deletion of p53 results in loss of glycolytic inhibitors, such as TIGAR, PTEN, and SCO2, whereas oncogenic Myc induces expression of glucose transporters and glycolytic genes resulting in dominance of glycolysis as the key metabolic pathway in cancer cells. Oncogenic Myc also promotes the expression of glutamine transporters and GLS. Myc also enhances the levels of cellular NAPDH and anti-oxidants via PKM2. Expression of IDO induces degradation of tryptophan to N-formylkynurenin. These molecular changes induce a dramatic augmentation of nucleotide, amino acid, and lipid biosynthesis, which are paired with enhanced catabolic pathways to enable cancer cells to proliferate rapidly. Abbreviations: Akt1, protein kinase B; AMPK, AMP-activated protein kinase; ASCT2, alanine, serine, and cysteine system amino acids transporter 2; ATP, adenosine triphosphate; BCAA, branched-chain amino acids; FAO, fatty acid oxidation; FOXO, forkhead-Box O; Glut1/4, glucose transporter1/4; HIF1α, hypoxia-inducible factor 1α; HK, hexokinase; IDO, indoleamine-pyrrole 2,3-dioxygenase; mTOR, mechanistic/mammalian target of rapamycin; Myc, Myc proto-oncogene; NADPH, nicotinamide adenine dinucleotide phosphate; NRF2, nuclear factor (erythroid-derived 2)-like 2; PFK2, phosphofructokinase 2; PGC1a, PPARg coactivator-1a; PI3K, phosphatidylinositol-4,5-bisphosphate 3-kinase; PTEN, phosphatase and tensin homolog; SCO2, cytochrome C oxidase assembly protein; TCA, tricarboxylic acid cycle; TIGAR, TP53 induced glycolysis regulatory phosphatase.

Possible Homo sapiens genes, matched automatically to the figure's text: AKT1, HIF1A, MTOR, GLS, TIGAR, PTEN, SCO2, MYC
